Valproic acid + NADPH + H+ + Oxygen <=> 3-Hydroxyvalproic acid + NADP+ + H2O
KEGG reaction R08327

Equation
Valproic acid + NADPH + H+ + Oxygen <=> 3-Hydroxyvalproic acid + NADP+ + H2O

Compounds
H2O (C00001, H2O)
NADPH (C00005, C21H30N7O17P3)
NADP+ (C00006, C21H29N7O17P3)
Oxygen (C00007, O2)
H+ (C00080, H)
Valproic acid (C07185, C8H16O2)
3-Hydroxyvalproic acid (C16651, C8H16O3)

Substrate-product pairs
NADPH / NADP+ (RC00001)
Valproic acid / 3-Hydroxyvalproic acid (RC00773)

Pathways
Drug metabolism - cytochrome P450 (map00982)

Enzymes
(EC 1.14.14.-)

Orthologs
cytochrome P450 family 2 subfamily A6 (CYP2A6, K17683): human CYP2A6, CYP2A7

Comment
CYP2A6
